AP1M2: pathway-derived functional interactions
Reactome functional interaction network. Organism: Homo sapiens.

- AP1M2 is acted on by [catalysis, same complex, shared input] DNM2.
- AP1M2 is functionally linked, without direction, to [same complex, shared input] ARF1, ARRB1, B2M, CD74, CLTA, CLTC, HLA-A, HLA-DPA1, HLA-DPB1, HLA-DQA1, HLA-DQA2, HLA-DQB1, HLA-DQB2, HLA-DRA, HLA-DRB1, HLA-DRB3, HLA-DRB4, HLA-DRB5, PACS1, SH3GL2.
- AP1M2 is functionally linked, without direction, to [same complex] AP1B1, AP1G1, AP1S1, AP1S2, AP1S3, CLVS1, CLVS2.
- AP1M2 is functionally linked, without direction, to [shared input] DNAJC6, HSPA8.